MNXR97665: DCTP transport via dUDP antiport

Reaction: dCTP (MNXM360) [side 1] + dUDP (MNXM572) [side 2] = dCTP (MNXM360) [side 2] + dUDP (MNXM572) [side 1]
Mass and charge balanced. Transport between compartments.
Compounds:
- dCTP (MNXM360; chebi:61481), C9H12N3O13P3, charge -4, SMILES NC1=NC(=O)N([C@H]2C[C@H](O)[C@@H](COP(=O)([O-])OP(=O)([O-])OP(=O)([O-])[O-])O2)C=C1
- dUDP (MNXM572; chebi:60471), C9H11N2O11P2, charge -3, SMILES O=C1C=CN([C@H]2C[C@H](O)[C@@H](COP(=O)([O-])OP(=O)([O-])[O-])O2)C(=O)N1

The same reaction in each source database:
- BiGG DNDPt52m (DCTP transport via dUDP antiport): DUDP C9H11N2O11P2 [cytosol] + DCTP C9H12N3O13P3 [mitochondrion] = DCTP C9H12N3O13P3 [cytosol] + DUDP C9H11N2O11P2 [mitochondrion]
- VMH DNDPt52m: dCTP [cytosol] + dUDP [mitochondrion] => dCTP [mitochondrion] + dUDP [cytosol]
